MNXR201649: reaction in the MetaNetX namespace

Reaction: 3 Na(+) [side 1] + fumarate [side 1] = 3 Na(+) [side 2] + fumarate [side 2]
Mass and charge balanced. Transport between compartments.

The same reaction in each source database:
- Rhea 71931: fumarate(out) + 3 Na(+)(out) = fumarate(in) + 3 Na(+)(in)
